L-isoleucine biosynthesis in Ruminiclostridium cellulolyticum (strain ATCC 35319 / DSM 5812 / JCM 6584 / H10) (Clostridium cellulolyticum)

Class: Amino-acid biosynthesis

Sub-pathway: L-isoleucine from 2-oxobutanoate
Step 2 of 4: Ketol-acid reductoisomerase (NADP(+)), gene ilvC (Ccel_3435), UniProt B8I1T8, EC 1.1.1.86
  (2R)-2,3-dihydroxy-3-methylbutanoate + NADP(+) = (2S)-2-acetolactate + NADPH + H(+) [RHEA:22068]
  (2R,3R)-2,3-dihydroxy-3-methylpentanoate + NADP(+) = (S)-2-ethyl-2-hydroxy-3-oxobutanoate + NADPH + H(+) [RHEA:13493]
  Cofactors: Mg(2+)
  Function: Involved in the biosynthesis of branched-chain amino acids (BCAA). Catalyzes an alkyl-migration followed by a ketol-acid reduction of (S)-2-acetolactate (S2AL) to yield (R)-2,3-dihydroxy-isovalerate. In the isomerase reaction, S2AL is rearranged via a Mg-dependent methyl migration to produce 3-hydroxy-3-methyl-2-ketobutyrate (HMKB). In the reductase reaction, this 2-ketoacid undergoes a metal-dependent reduction by NADPH to yield (R)-2,3-dihydroxy-isovalerate.
  Evidence for the pathway: by sequence model
Step 3 of 4: Dihydroxy-acid dehydratase, gene ilvD (Ccel_0302), UniProt B8I5A9, EC 4.2.1.9
  (2R)-2,3-dihydroxy-3-methylbutanoate => 3-methyl-2-oxobutanoate + H2O [RHEA:24809]
  (2R,3R)-2,3-dihydroxy-3-methylpentanoate => (S)-3-methyl-2-oxopentanoate + H2O [RHEA:27694]
  Cofactors: [2Fe-2S] cluster, Mg(2+)
  Evidence for the pathway: by sequence model
